Pathway figure: Impact of inhaled pollutants on response to viral infection in controlled exposures
Paper: Impact of inhaled pollutants on response to viral infection in controlled exposures. Meghan E. Rebuli, et al. J Allergy Clin Immunol. 2021 Dec;148(6):1420-1429. PMC8569906, F1
Possible Homo sapiens genes, matched automatically to the figure's text: TLR1, TLR2, TLR3, TLR4, TLR5, TLR6, TLR7, TLR8, TLR9, TLR10, NFKB1, ACE2, SOAT1, STAT1, STAT2, STAT3, STAT4, STAT6, STAT5A, STAT5B, JAK1, JAK2, JAK3, TYK2, TMPRSS2, ERVK-8, ERVK-10, ERVK-9, ERVK-21, ERVK-18, ERVK-25, ERVK-24, ERVK-19, CXCL10, CXCL11, CXCL12, CXCL13, CXCL14, CXCL9, PF4, CXCL1, CXCL2, CXCL3, CXCL5, CXCL6, CXCL8, PPBP, ELK3, EPHB1, SLC6A2

Caption: Potential mechanisms of inhaled pollutant interaction with viral life cycle. Controlled in vivo, ex vivo, and in vitro exposure studies indicate that inhaled pollutants can affect host defense response to viral infections in multiple ways. (1) Enhance the expression of receptors and the production or activity of proteases needed for viral entry, (2) impair TLR activation, (3) impair intracellular pathway activation (NF-kB and JAK/STAT), (4) impair gene expression (type I IFN, inflammatory, IFN inducible, and chemokine genes), (5) impair antiviral immune signaling molecule production including cytokines and chemokines, and (6) impair immune cell functions such as phagocytosis, NET formation, and cytotoxic NK-cell activity. Each of these disruptions of normal host defense responses result in increased viral replication and dysregulation of immune responses. Because inhaled pollutants affect the viral life cycle, it is important to reduce harmful exposures and explore prevention and mitigation strategies against these environmental pollutants. This figure shows SARS-CoV-2 as an example, but it is generally applicable to other types of viruses, such as influenza. JAK/STAT, Janus kinase/signal transducer and activator of transcription; NET, neutrophil extracellular trap; NF-κB, nuclear factor kappa-light-chain-enhancer; NK, natural killer; TLR, Toll-like receptor. The figure was created at BioRender.com.
